Automatic matches of the figure's words to Homo sapiens gene names (unchecked): TSC2, EIF4E, STAT3, FGF19, FGFR4, GAB1, FRS2, GRB2, SMAD3, SMAD2, DNAJA3, RIT1, RALGDS, NGFR, NTRK1, PTPN11, SHC3, THRSP, SHC1, PTPN1, UBB, DIRAS3, RASA1, CRK, PDLIM2, ABL1, EGFR

Caption: Molecular mechanisms of fibroblast growth factor 19 (FGF19) in liver cancer development. A: Signaling pathways related to FGF19 activation in liver cancer development. Binding of FGF19 to its co-receptor β-Klotho and FGFR4, FGF19-FGFR4 activated downstream signaling, including phosphatidylinositol 3-kinase (PI3K)/AKT/mechanistic target of rapamycin (mTOR), RAS/extracellular signal–regulated protein kinase (ERK) pathway, leading to cell growth and proliferation, and had an effect on protein and glycogen synthesis, which are often activated in liver cancer. The blue arrow indicates activation, and the red blunt line indicates inhibition. B: The network between FGF19 and EGFR was analyzed with LENS. The nodes in the network were taken from the pathway involved in FGF19 and EGFR in the patient analysis with cBioPortal (https://www.cbioportal.org): EGFR-RAF1-PDLIM2-FGFR4-FGF19, EGFR-ERRFI1-FGFR4-FGF19, EGFR-STAT1-FGFR4-FGF19, EGFR-(NTRK1)-PLCG1-FGFR4-FGF19, EGFR-(NTRK1)-(MAPK1)-STAT3-FGFR4-FGF19 (only the connecting nodes discussed here are shown). ABL1, ABL proto-oncogene 1; CAV1, caveolin 1; DIRAS3, DIRAS family GTPase 3; eIF4B, eukaryotic initiation factor 4B; eIF4E, eukaryotic initiation factor 4E; ERRFI1, ERBB receptor feedback inhibitor 1; FRS, fibroblast growth factor receptor substrate; GAB1, GRB2 associated binding protein 1; GRB2, growth factor receptor bound protein 2; IRS1, Insulin Receptor Substrate 1; KRAS, Ki-ras2 Kirsten rat sarcoma viral oncogene homolog; MAPK1, mitogen-activated protein kinase; Mnk1, ;mTORC1, mammalian target of rapamycin complex 1;NTRK1, neurotrophic receptor tyrosine kinase 1; OSGIN1, oxidative stress induced growth inhibitor 1; PIK3R1, phosphoinositide-3-kinase regulatory subunit 1; PLCG1, phospholipase C gamma 1; PTPN1, protein tyrosine phosphatase non-receptor type 1; RAC, Rac family small GTPase; RAF, Raf-1proto-oncogene, serine/threonine kinase; RALGDS, Ral Guanine Nucleotide Dissociation Stimulator; RAP1A, Ras-related protein Rap-1A; RASA1, RAS P21 protein activator 1; RIT1, Ras like without CAAX 1; rpS6, ribosomal protein S6; RSK, resistant to spore killer; S6K, ribosomal protein S6 kinase B1; SH2B1, SH2B adaptor protein 1; SHC3, SHC adaptor protein 3; SOS, son of sevenless; THRSP, thyroid hormone responsive; TSC2, TSC complex subunit 2; UBB, ubiquitin B.
Paper: The Role of Fibroblast Growth Factor 19 in Hepatocellular Carcinoma. Zhongguang Chen, et al. Am J Pathol. 2021 Jul;191(7):1180-1192. PMC8351122, F2
Pathway figure: Fibroblast Growth Factor 19 in Hepatocellular Carcinoma
